Regulated entity: CASK-Mint1-Veli complex
Type: complex
Organism: Homo sapiens
Identifier: SIGNOR-C561
Members: APBA1, CASK, LIN7C

Curated causal relations that act on it:
APBA1 (Amyloid-beta A4 precursor protein-binding family A member 1) is a component of CASK-Mint1-Veli complex (complex).
  Evidence (PMID 16842202; Homo sapiens, neuron): The CASK-Mint1-Veli complex acts as an adaptor protein complex interacting with beta-neurexin, the current model proposes that the CASK- Mint1-Veli complex functions as a nucleation site for the assembly of proteins involved in synaptic junctions and synaptic vesicle exocytosis (Fig. 3a).

CASK (Peripheral plasma membrane protein CASK) is a component of CASK-Mint1-Veli complex (complex).
  Evidence (PMID 16842202; Homo sapiens, neuron): The CASK-Mint1-Veli complex acts as an adaptor protein complex interacting with -neurexin, the current model proposes that the CASK- Mint1-Veli complex functions as a nucleation site for the assembly of proteins involved in synaptic junctions and synaptic vesicle exocytosis (Fig. 3a).

LIN7C (Protein lin-7 homolog C) is a component of CASK-Mint1-Veli complex (complex).
  Evidence (PMID 16842202; Homo sapiens, neuron): The CASK-Mint1-Veli complex acts as an adaptor protein complex interacting with -neurexin, the current model proposes that the CASK- Mint1-Veli complex functions as a nucleation site for the assembly of proteins involved in synaptic junctions and synaptic vesicle exocytosis (Fig. 3a).